Pathway: glycogen biosynthesis
Organism: Pseudothermotoga lettingae (strain ATCC BAA-301 / DSM 14385 / NBRC 107922 / TMO) (Thermotoga lettingae)

Class: Glycan biosynthesis

Member: Glycogen synthase, gene glgA (Tlet_1397), UniProt A8F720, EC 2.4.1.21
  [(1->4)-alpha-D-glucosyl](n) + ADP-alpha-D-glucose = [(1->4)-alpha-D-glucosyl](n+1) + ADP + H(+) [RHEA:18189]
  Evidence for the pathway: by sequence model
Member: Glucose-1-phosphate adenylyltransferase, gene glgC (Tlet_0282), UniProt A8F3W8, EC 2.7.7.27
  alpha-D-glucose 1-phosphate + ATP + H(+) = ADP-alpha-D-glucose + diphosphate [RHEA:12120]
  Function: Involved in the biosynthesis of ADP-glucose, a building block required for the elongation reactions to produce glycogen. Catalyzes the reaction between ATP and alpha-D-glucose 1-phosphate (G1P) to produce pyrophosphate and ADP-Glc.
  Evidence for the pathway: by sequence model
